Possible Homo sapiens genes, matched automatically to the figure's text: TLR7, ACE2, GC

Caption: Impairment of the innate immune response against SARS-CoV-2 infection by early glucocorticoid therapy. At the top of the figure (blue part), the physiological innate immune response to viral infection (SARS-CoV-2) is summarized. Infected cells as well as macrophages and dendritic cells recognize the viral single-stranded RNA mainly through intracellular TLR7, inducing the transcription and subsequent secretion of inflammatory cytokines and type I interferon (IFN-I). They enhance antigen presentation and activate the adaptive immune system (antibody production, increased effector T-cell responses, production of type II interferon by activated T-cells and natural killer cells, etc.), counteracting viral replication. At the bottom of the figure (red part), the possible negative effects of early glucocorticoid therapy on immune response is described. Glucocorticoid therapy inhibits pro-inflammatory (IL-6 and IL-8) and antiviral (IFN-I) cytokine production and signaling pathway, decreasing the expression of the interferon-stimulated genes, suppress antigen-stimulated inflammation mediated by macrophages and dendritic cells. Glucocorticoid therapy also induces lymphopenia or can worsen a preexisting lymphopenia, hindering the T-lymphocyte immunity. Moreover, it can further downregulate membrane-bound angiotensin-converting enzyme 2 (ACE2). All these actions may contribute to viral replication and more severe lung injury. ACE2: angiotensin converting enzyme 2; TLR7: toll-like receptor 7; IFN: interferon; GC: glucocorticoid
Paper: Possible harm from glucocorticoid drugs misuse in the early phase of SARS-CoV-2 infection: a narrative review of the evidence. Riccardo Sarzani, et al. Intern Emerg Med. 2022;17(2):329-338. PMC8557262, F1
Pathway figure: Possible harm from glucocorticoid drugs misuse in the early phase of SARS-CoV-2 infection: a narrative review of the evidence
